Possible Homo sapiens genes, matched automatically to the figure's text: CDC42

Caption: Fig. 1. Schematic model outlining the role of Sho1, Cdc42 and Ste20 in the HOG MAP kinase pathway. The membrane-bound protein Sho1 anchors the Hog1 MAP kinase module to the membrane through its interaction with the Pbs2 MAPKK, which in turn interacts with the Ste11 MAPKKK and Hog1 MAP kinase. In response to osmotic stress, Cdc42-bound, membrane-localized Ste20 phosphorylates Ste11, which leads to the activation of the Pbs2 MAPKK and the Hog1 MAP kinase, and eventually to the osmo-adaptive response. Exactly how osmotic stress induces Ste20 activation is unclear. 50BD, Ste50 binding domain; CRIB, Cdc42/Rac interactive binding domain; PPP, proline-rich sequence.
Paper: Yeast Cdc42 GTPase and Ste20 PAK-like kinase regulate Sho1-dependent activation of the Hog1 MAPK pathway. Desmond C. Raitt, et al. EMBO J. 2000 Sep 1;19(17):4623-4631. PMC302074, F1
Pathway figure: Yeast Cdc42 GTPase and Ste20 PAK-like kinase regulate Sho1-dependent activation of the Hog1 MAPK pathway
